Vmn1r5 (MGI:MGI:2159455)
Organism: Mus musculus
Type: Gene Ontology causal activity model

Annotated activities:
- Vmn1r5 acts causally upstream of or within response to pheromone [PMID 11802169]
- Vmn1r5 has pheromone binding [PMID 11802169]
- Vmn1r5 has pheromone receptor activity [PMID 11802169]
Other statements:
- Vmn1r5 (located in plasma membrane) [PMID 11802169]